MNXR167241: reaction in the MetaNetX namespace

Reaction: malonyl-CoA (MNXM1106093) + (8Z,11Z,14Z,17Z,20Z,23Z)-hexacosahexaenoyl-CoA (MNXM146022) + H(+) (MNXM1) = CO2 (MNXM13) + 3-oxo-(10Z,13Z,16Z,19Z,22Z,25Z)-octacosahexaenoyl-CoA (MNXM146083) + CoA (MNXM727276)
Mass and charge balanced.
Compounds:
- malonyl-CoA (MNXM1106093; chebi:57384), C24H33N7O19P3S, charge -5, SMILES CC(C)(COP(=O)([O-])OP(=O)([O-])OC[C@H]1O[C@@H](N2C=NC3=C2N=CN=C3N)[C@H](O)[C@@H]1OP(=O)([O-])[O-])[C@@H](O)C(=O)NCCC(=O)NCCSC(=O)CC(=O)[O-]
- (8Z,11Z,14Z,17Z,20Z,23Z)-hexacosahexaenoyl-CoA (MNXM146022; chebi:74306), C47H70N7O17P3S, charge -4, SMILES CC/C=C\C/C=C\C/C=C\C/C=C\C/C=C\C/C=C\CCCCCCC(=O)SCCNC(=O)CCNC(=O)[C@H](O)C(C)(C)COP(=O)([O-])OP(=O)([O-])OC[C@H]1O[C@@H](N2C=NC3=C2N=CN=C3N)[C@H](O)[C@@H]1OP(=O)([O-])[O-]
- H(+) (MNXM1; mnx:PROTON), H, charge 1, SMILES [H+]
- CO2 (MNXM13; chebi:16526), CO2, charge 0, SMILES O=C=O
- 3-oxo-(10Z,13Z,16Z,19Z,22Z,25Z)-octacosahexaenoyl-CoA (MNXM146083; chebi:74311), C49H72N7O18P3S, charge -4, SMILES CC/C=C\C/C=C\C/C=C\C/C=C\C/C=C\C/C=C\CCCCCCC(=O)CC(=O)SCCNC(=O)CCNC(=O)[C@H](O)C(C)(C)COP(=O)([O-])OP(=O)([O-])OC[C@H]1O[C@@H](N2C=NC3=C2N=CN=C3N)[C@H](O)[C@@H]1OP(=O)([O-])[O-]
- CoA (MNXM727276; chebi:57287), C21H32N7O16P3S, charge -4, SMILES CC(C)(COP(=O)([O-])OP(=O)([O-])OC[C@H]1O[C@@H](N2C=NC3=C2N=CN=C3N)[C@H](O)[C@@H]1OP(=O)([O-])[O-])[C@@H](O)C(=O)NCCC(=O)NCCS

The same reaction in each source database:
- Rhea 36963: (8Z,11Z,14Z,17Z,20Z,23Z)-hexacosahexaenoyl-CoA + malonyl-CoA + H(+) = 3-oxo-(10Z,13Z,16Z,19Z,22Z,25Z)-octacosahexaenoyl-CoA + CO2 + CoA
